SMARCE1: innate immunity interactions
Curated in InnateDB. Organism: Homo sapiens.

- CCNE1 physically interacts with SMARCE1 (physical interaction; CCNE1 dna). chromatin immunoprecipitation assays, epithelial cell, breast carcinoma cell, PMID 16135788
- CYLD interacts with SMARCE1 (physical association). chromatin immunoprecipitation assays, epithelial cell, breast carcinoma cell, PMID 16135788
- MECOM interacts with SMARCE1 (physical association). anti bait coimmunoprecipitation, epithelial cell, ovary adenocarcinoma cell line, PMID 23858473
- SMARCA2 interacts with SMARCE1 (physical association). coimmunoprecipitation, epithelial cell, breast carcinoma cell, PMID 16135788; affinity chromatography technology, PMID 14559996; affinity chromatography technology, PMID 20460684; affinity chromatography technology, PMID 20305087
- SMARCA4 interacts with SMARCE1 (physical association). coimmunoprecipitation, epithelial cell, breast carcinoma cell, PMID 16135788; affinity chromatography technology, PMID 12192000; affinity chromatography technology, PMID 16287714; affinity chromatography technology, PMID 14559996; affinity chromatography technology, PMID 18809673; affinity chromatography technology, PMID 16940996; affinity chromatography technology, PMID 20460684; affinity chromatography technology, PMID 11003653; affinity chromatography technology, PMID 9845365; pull down, PMID 19164553; affinity chromatography technology, PMID 20305087
- SMARCE1 physically associates with SMARCE1 (physical association). coimmunoprecipitation, epithelial cell, breast carcinoma cell, PMID 16135788; affinity chromatography technology, PMID 18809673